MNXR193918: protein adenylyltransferase

Reaction: a [protein]-O-(5'-adenylyl)-L-tyrosine + diphosphate = ATP + Protein tyrosine
Not balanced or not checked.
Compounds:
- a [protein]-O-(5'-adenylyl)-L-tyrosine (MNXM1134696; metacycM:Protein-tyrosine-adenylate), C19H20N6O8P*2, charge -1, SMILES [*]N[C@@H](CC1=CC=C(OP(=O)([O-])OC[C@H]2O[C@@H](N3C=NC4=C(N)N=CN=C43)[C@H](O)[C@@H]2O)C=C1)C([*])=O
- diphosphate (MNXM11; chebi:33019), HO7P2, charge -3, SMILES [H]OP(=O)([O-])OP(=O)([O-])[O-]
- ATP (MNXM3; chebi:30616), C10H12N5O13P3, charge -4, SMILES NC1=NC=NC2=C1N=CN2[C@@H]1O[C@H](COP(=O)([O-])OP(=O)([O-])OP(=O)([O-])[O-])[C@@H](O)[C@H]1O
- Protein tyrosine (MNXM7713; keggC:C00585), C10H10N2O3*2, charge 0, SMILES [*]NC(=O)[C@H](CC1=CC=C(O)C=C1)NC([*])=O
EC numbers: 2.7.7.108 (protein adenylyltransferase)

The same reaction in each source database:
- MetaCyc RXN-22442: a [protein]-L-tyrosine + ATP => a [protein]-O-(5'-adenylyl)-L-tyrosine + diphosphate
